Curated lipid reactions of one Rattus norvegicus enzyme (SwissLipids):

- 1,2-di-(9Z-octadecenoyl)-sn-glycerol + ATP => 1,2-di-(9Z-octadecenoyl)-sn-glycero-3-phosphate + ADP + H+ [RHEA:40328]
- ATP + 1-O-hexadecyl-sn-glycerol => 1-O-hexadecyl-sn-glycero-3-phosphate + H+ + ADP [RHEA:41673]
- ATP + 1-O-hexadecyl-2-acetyl-sn-glycerol => 1-O-hexadecyl-2-acetyl-sn-glycero-3-phosphate + ADP + H+ [RHEA:41677]

Name of this entry: Dgka (Diacylglycerol kinase alpha, P51556), Rattus norvegicus.